A compound

[Properties]
- Formula: C25H22ClNO3
- Exact mass: 419.1288
- Mol weight: 419.90

[Classification]
- Endocrine disrupting compounds > Pesticides and herbicides > Pyrethroid pesticides
- Pesticides > Pesticides > Insecticides > Pyrethroid insecticides

The compound described above: Esfenvalerate
KEGG compound C18147

[Cross-references]
- CAS: 66230-04-4
- PubChem: 96024364
- ChEBI: 39346
- NIKKAJI: J18.805K
